M6A modification-mediated MTHFD2 upregulation drives tumor-promoting effects via the PEBP1-RAF1/MEK/ERK signaling cascade
MTHFD2 promotes esophageal squamous cell carcinoma progression via m6A modification-mediated upregulation and modulation of the PEBP1-RAF1 interaction. Huijun Zhou, et al. Int J Mol Med. 2025 May;55(5). PMC11913433, F8

Mechanism by which m6A modification-mediated MTHFD2 upregulation drives tumor-promoting effects via the PEBP1-RAF1/MEK/ERK signaling cascade. METTL3 and IGF2BP2, which collaboratively induce m6A modification at position 1,080 of MTHFD2 mRNA, enhancing its stability and expression. Elevated MTHFD2 levels correlate with poor prognosis in ESCC patients. Mechanistically, MTHFD2 interacts with PEBP1, disrupting PEBP1's interaction with RAF1 and consequently activating the RAF1/MEK/ERK pathway. ESCC, esophageal squamous cell carcinoma; MTHFD2, methylenetetrahydrofolate dehydrogenase 2; METTL3, methyltransferase-like 3; IGF2BP2, insulin-like growth factor 2 mRNA binding protein 2; PEBP1, phosphatidylethanolamine-binding protein 1; RAF, Raf-1 proto-oncogene; MEK, mitogen-activated protein kinase kinase 1; ERK, mitogen-activated protein kinase 1

Candidate Homo sapiens genes, from OCR of the figure and alias matching: METTL3, IGF2BP2, MTHFD2, PEBP1
